Type: protein
Organism: Homo sapiens

Targets:
- [this protein] up-regulates the activity of ATG2A by binding. PMID 28561066
- [this protein] up-regulates the activity of ATG2B by binding. PMID 28561066

Regulator: WDR45
Identifier: Q9Y484
Protein name: WD repeat domain phosphoinositide-interacting protein 4